# Beta/delta-coat protein subcomplex
Organism: Oryctolagus cuniculus
Source: CORUM 5.0

Subunits:
- Arcn1
- COPB1